Reaction: Glutaminyl-Tyrosyl-Leucine [side 1] = Glutaminyl-Tyrosyl-Leucine [side 2]
Mass and charge balanced. Transport between compartments.

The same reaction in each source database:
- BiGG: Glutaminyl-Tyrosyl-Leucine [model boundary] = Glutaminyl-Tyrosyl-Leucine [extracellular]

Names: Exchange of GlntyrLeu

Source identifiers: BiGG EX_glntyrleu_e
MetaNetX MNXR156774
